Olfr194 (MGI:MGI:3030028)
GO-CAM causal activity model. Organism: Mus musculus.

Annotated activities:
- Or5ac15 acts causally upstream of or within sensory perception of smell [PMID 14611657]
- Or5ac15 acts causally upstream of or within G protein-coupled receptor signaling pathway [PMID 14611657]
- Or5ac15 has olfactory receptor activity [PMID 14611657]
Other statements:
- Or5ac15 (located in membrane) [PMID 14611657]